Gluconeogenesis in Thermoanaerobacter sp. (strain X514)

Class: Carbohydrate biosynthesis

Member: Glucose-6-phosphate isomerase, gene pgi (Teth514_1208), UniProt B0K6M6, EC 5.3.1.9
  alpha-D-glucose 6-phosphate = beta-D-fructose 6-phosphate [RHEA:11816]
  Location: Cytoplasm
  Evidence for the pathway: by sequence model
Member: Triosephosphate isomerase, gene tpiA (Teth514_1308), UniProt B0K6X4, EC 5.3.1.1
  D-glyceraldehyde 3-phosphate = dihydroxyacetone phosphate [RHEA:18585]
  Location: Cytoplasm
  Function: Involved in the gluconeogenesis. Catalyzes stereospecifically the conversion of dihydroxyacetone phosphate (DHAP) to D-glyceraldehyde-3-phosphate (G3P).
  Evidence for the pathway: by sequence model
